EC 3.4.24.B15: PHEX peptidase (BRENDA) (part 2 of 2)
Reaction: proteolytic degradation of proteins

Protein in Mus musculus: Phex (P70669) [Boeckmann 2003, Boskey 2009, Guo 1997, Ichikawa 2012, Owen 2012]; type II membrane-bound zinc metalloprotease [Guo 2001]; studied in [Guo 2002, Yuan 2008, David 2011, Martin 2011]; C57BL/6J mice [Alos 2005]; gene PHEX [Erben 2005]
Reaction and mechanism in Mus musculus: proteolytic degradation of proteins (enzyme is an endopeptidase) [Guo 2001]
Natural substrates and products in Mus musculus: protein + H2O -> peptides [Boeckmann 2003, Guo 2001]; protein + H2O -> peptides (inactivating mutations cause X-linked hypophosphatemia, i.e. XLH, which results in the local accumulation of an unknown autocrine/paracrine factor in bone that inhibits mineralization of extracellular matrix) [Guo 2002]; enzyme-deficiency is involved in X-linked hypophosphatemia, Hyp, the enzyme inactivates a phosphaturic factor, which may be fibroblast growth factor 23 [Erben 2005]; aspartate-rich matrix extracellular phosphoglycoprotein-associated motif peptide + H2O -> ? [David 2011]; NH2-RDDSSESSDSGS(PO3H2)SS(PO3H2)ES(PO3H2)DGD-OH + H2O -> ? [David 2011]; protein FGF-23 + H2O -> ? [Ichikawa 2012]
Substrates and products in Mus musculus: human stanniocalcin STC-1 is no substrate, recombinant rat parathyroid hormone is no substrate for the wild-type and mutant recombinant enzyme [Guo 2001]; the recombinant enzyme, but not the C-terminal deletion mutant, inhibited the cleavage of recombinant human matrix phosphoglycoprotein MEPE by endogenous cathepsin-like enzyme activity in SF9 insect cells, MEPE is no substrate for PHEX [Guo 2002]; protein + H2O -> peptides [Guo 2002]; ZAAL-4-nitroanilide + H2O -> Z-Ala-Ala-Leu + 4-nitroaniline (recombinant wild-type enzyme, not the recombinant mutant) [Guo 2002]
Metals and ions in Mus musculus: Zinc (type II membrane-bound zinc metalloprotease) [Guo 2001]; Zn2+ (zinc-dependent endopeptidase) [Guo 1997]; Zn2+ (a zinc metalloprotease) [Owen 2012]
Inhibitors (-) in Mus musculus: EDTA (inhibits proteolyic activity but not the protease inhibiting activity of the enzyme) [Guo 2002]; the major regulator of bone development and turnover PTH, commercial preperation from rat, decreases osteoblastic Phex expression and matrix mineralization in vitro and in vivo, overview [Alos 2005]
Function in Mus musculus: malfunction (inactivation of PHEX results in equivalent intrinsic bone mineralization defects and increased fibroblastic growth factor 23 expression in osteocytes) [Martin 2011]; physiological function (PHEX and DMP1 control a common pathway regulating bone mineralization and fibroblastic growth factor 23 production, the latter involving activation of the fibroblastic growth factor receptor signaling in osteocytes) [Martin 2011]
Localisation in Mus musculus: membrane (type II membrane-bound zinc metalloprotease) [Guo 2001]; membrane [Alos 2005, David 2011]; membrane (integral membrane protein) [Guo 1997]
Source tissue in Mus musculus: MC3T3-E1 cell (osteoblast cell culture) [Guo 2001]; osteoblast [Guo 2001, Yuan 2008, David 2011]; calvarium [Alos 2005]; MC3T3-E1 cell (osteoblastic cell line) [Alos 2005]; osteoblast (fully differentiated, from calvaria of newborn mice) [Alos 2005]; osteocyte [Yuan 2008, David 2011, Martin 2011]; osteoblast (MC3T3-E1 clonal osteoblast, not in immature MC3T3-E1 preosteoblasts) [Guo 1997]; bone [Martin 2011, Ichikawa 2012, Owen 2012]; femur [Martin 2011]
Post-translational modification in Mus musculus: glycoprotein (6 N-glycosylation sites, recombinant and wild-type enzyme) [Guo 2001]
Variants in Mus musculus: construction of C-terminally truncated enzyme version [Guo 2001]; construction of an inactive C-terminal deletion mutant of the enzyme [Guo 2002]; mutation of Phex leads to the dominant disorder hypophosphatemia which is associated with a renal waste of phosphate and defective bone mineralization [Alos 2005]; generation of two mouse lines overexpressing human PHEX, the expression of the hunan gene in transgenic mutant Hyp mice does not fully rescue the Hyp mouse phenotype, heterozygous mice show normal bone and mineral ion homeostasis, Hyp mice show reduced body weight, hypophosphatemia, hyperphosphaturia, and rickets, detailed overview [Erben 2005]; K496X (mutant mice have increased Fgf23 expression and reduced proteolytic cleavage of intact Fgf23 protein, resulting in markedly elevated intact Fgf23 levels and consequent hypophosphatemia) [Ichikawa 2012]; K496X (mice carrying a point mutation in exon 14 of the Phex gene that introduces a stop codon at amino acid 496 of the coding sequence exhibit the classic clinical manifestations of XLH, including growth retardation, skeletal abnormalities (rickets/osteomalacia), hypophosphatemia, and increased serum alkaline phosphatase levels) [Owen 2012]
Subunits in Mus musculus: x * 60000, recombinant C-terminally truncated mutant, SDS-PAGE, x * 86000, deglycosylated recombinant enzyme, SDS-PAGE, x * 100000, glycosylated recombinant enzyme, SDS-PAGE [Guo 2001]
Molecular weight in Mus musculus: 60000 Da (x * 60000, recombinant C-terminally truncated mutant, SDS-PAGE, x * 86000, deglycosylated recombinant enzyme, SDS-PAGE, x * 100000, glycosylated recombinant enzyme, SDS-PAGE) [Guo 2001]; 86000 Da (x * 60000, recombinant C-terminally truncated mutant, SDS-PAGE, x * 86000, deglycosylated recombinant enzyme, SDS-PAGE, x * 100000, glycosylated recombinant enzyme, SDS-PAGE) [Guo 2001]; 100000 Da (x * 60000, recombinant C-terminally truncated mutant, SDS-PAGE, x * 86000, deglycosylated recombinant enzyme, SDS-PAGE, x * 100000, glycosylated recombinant enzyme, SDS-PAGE) [Guo 2001]
pH optimum in Mus musculus: 7.4 (assay at) [Guo 2001]; 6.5 (assay at) [Guo 2002]
Temperature optimum in Mus musculus: 37 °C (assay at) [Guo 2001, Guo 2002]
Cloning in Mus musculus: DNA determination and analysis, expression of wild-type and C-terminally truncated mutant as His-tagged protein in Spodoptera frugiperda Sf9 cells via baculovirus infection [Guo 2001]; expression of wild-type and mutant enzyme in Spodoptera frugiperda Sf9 cells via baculovirus infection, recombinant enzyme is located in the membranes of the Sf9 cells [Guo 2002]; the gene is localized on the X chromosome [Alos 2005]
Purification in Mus musculus: recombinant from SF9 insect cells as His-tagged protein [Guo 2001]
Application in Mus musculus: medicine (alterations in the PHEX expression underlie X-linked hypophosphatemia) [Yuan 2008]; medicine (both male and female hypophosphatemic mice at 9 months of age have a mineral phenotype that is corrected by osteoblast-specific expression of the hPHEX gene. The morphometric phenotype and the serum chemistry, however, are not fully corrected) [Boskey 2009]
Names used in Mus musculus: HYP [Boeckmann 2003]; M13.091 (Merops-ID) [Boeckmann 2003, Guo 2001, Guo 2002]; metalloendopeptidase homolog PEX [Boeckmann 2003]; PEX [Boeckmann 2003]; PHEX [Boeckmann 2003, Guo 2001, Guo 2002, Alos 2005, Erben 2005, Yuan 2008, Boskey 2009, David 2011, Martin 2011, Ichikawa 2012, Owen 2012]; phosphate regulating neutral endopeptidase [Boeckmann 2003]; vitamin D-resistant hypophosphatemic rickets protein [Boeckmann 2003]; X-linked hypophosphatemia protein [Boeckmann 2003]; phosphate-regulating gene with homologies to endopeptidases on the X chromosome [Alos 2005, Erben 2005, David 2011, Ichikawa 2012, Owen 2012]

Protein in Gallus gallus: studied in [Brooks 1998]
Reaction and mechanism in Gallus gallus: proteolytic degradation of proteins (regulatory inhibition of matrix metalloprotease 2) [Brooks 1998]
Natural substrates and products in Gallus gallus: interacts with integrin alphavbeta3, natural inhibitor of matrix metalloprotease 2, i.e. MMP-2, thereby regulating the invasive behavior of new blood vessels, enzyme domain disrupts angiogenesis and tumor growth [Brooks 1998]; protein + H2O -> peptides [Brooks 1998]
Substrates and products in Gallus gallus: enzyme domain prevents the matrix metalloprotease 2 of binding to integrin alphavbeta3 and blocks cell surface collagenolytic activity [Brooks 1998]
Source tissue in Gallus gallus: blood vessel (associated on the surface of) [Brooks 1998]; chorioallantois [Brooks 1998]; embryo [Brooks 1998]
Post-translational modification in Gallus gallus: proteolytic modification (the 29 kDa hemopexin domain of MMP-2 is cleaved of its C-terminus during processing of MMP-2, as well as a 80 amino acid sequence of the N-terminus) [Brooks 1998]
Names used in Gallus gallus: M13.091 (Merops-ID) [Brooks 1998]; matrix metalloprotease 2 C-terminal hemopexin-like domain [Brooks 1998]; PEX [Brooks 1998]

Protein in Drosophila melanogaster: three isozymes dPHEX1-3 [Ito 2004]
Localisation in Drosophila melanogaster: endoplasmic reticulum (isozymes dPHEX1 and dPHEX2) [Ito 2004]; Golgi apparatus (isozymes dPHEX1 and dPHEX2) [Ito 2004]; plasma membrane (isozymes dPHEX3 and dPHEX2) [Ito 2004]
Source tissue in Drosophila melanogaster: embryo (expression profiles of isozymes dPHEX1-3, dPHEX1 and dPHEX3 expression levels increase in late embryonic developmental stages, while dPHEX2 remains unaltered during the whole development) [Ito 2004]; S2 cell (isozymes dPHEX1-3) [Ito 2004]
Variants in Drosophila melanogaster: dPHEX1 inactivation by P-element insertion, homozygous mutant fly embryos show complete lethality in the early stages [Ito 2004]
Cloning in Drosophila melanogaster: dPHEX1-3, localization on the X-chromosome, genomic organization, DNA and amino acid sequence determination and analysis, expression profiles of the isozymes in embryonic developmental stages, expression of FLAG-tagged isozymes in S2 cells [Ito 2004]
Names used in Drosophila melanogaster: dPHEX [Ito 2004]; PHEX homologue [Ito 2004]

Protein in Rattus norvegicus: studied in [Qin 2003]
Reaction and mechanism in Rattus norvegicus: proteolytic degradation of proteins (preferencial cleavage site: -Asp) [Qin 2003]
Natural substrates and products in Rattus norvegicus: protein + H2O -> peptides [Qin 2003]
Substrates and products in Rattus norvegicus: dentin matrix protein 1 + H2O -> 8 peptides (cleavage sites are Phe173-Asp174, Ser180-Asp181, Ser217-Asp218, and Gln221-Asp222; product: product analysis: four pieces of about 220 amino acid residues and four pieces of about 300 amino acid residues) [Qin 2003]
Source tissue in Rattus norvegicus: bone [Qin 2003]
Names used in Rattus norvegicus: M13.091 (Merops-ID) [Qin 2003]; PEX [Qin 2003]

Protein in Mus musculus C57/BL6J: C57BL/6J mice [Alos 2005]

References:
[Boeckmann 2003] Boeckmann, B.; Bairoch, A.; Apweiler, R.; Blatter, M.C.; Estreicher, A.; Gasteiger, E.; Martin M.J.; Michoud, K.; O'Donovan, C.; Phan, I.; Pilbout, S.; Schneider, M. The SWISS-PROT protein knowledgebase and its supplement TrEMBL (2003), Nucleic Acids Res., 31, 365-370.
[Guo 2001] Guo, R.; Liu, S.; Spurney, R.F.; Quarles, L.D. Analysis of recombinant Phex: an endopeptidase in search of a substrate (2001), Am. J. Physiol., 281, E837-847.
[Guo 2002] Guo, R.; Rowe, P.S.; Liu, S.; Simpson, L.G.; Xiao, Z.S.; Darryl Quarles, L.D. Inhibition of MEPE cleavage by Phex (2002), Biochem. Biophys. Res. Commun., 297, 38-45.
[Brooks 1998] Brooks, P.C.; Silletti, S.; von Schalscha, T.L.; Friedlander, M.; Cheresh, D.A. Disruption of angiogenesis by PEX, a noncatalytic metalloproteinase fragment with integrin binding activity (1998), Cell, 92, 391-400.
[Qin 2003] Qin, C.; Brunn, J.C.; Cook, R.G.; Orkiszewski, R.S.; Malone, J.P.; Veis, A.; Butler, W.T. Evidence for the proteolytic processing of dentin matrix protein 1: Identification and characterization of processed fragments and cleavage sites (2003), J. Biol. Chem., 278, 34700-34708.
[Alos 2005] Alos, N.; Ecarot, B. Downregulation of osteoblast Phex expression by PTH (2005), Bone, 37, 589-598.
[Ito 2004] Ito, M.; Akai, E.; Izuka, M.; Segawa, H.; Kuwahata, M.; Miyamoto, K. Cloning and characterization of three PHEX homologues in Drosophila (2004), J. Bone Miner. Metab., 22, 3-11.
[Erben 2005] Erben, R.G.; Mayer, D.; Weber, K.; Jonsson, K.; Jueppner, H.; Lanske, B. Overexpression of human PHEX under the human beta-actin promoter does not fully rescue the Hyp mouse phenotype (2005), J. Bone Miner. Res., 20, 1149-1160.
[Yuan 2008] Yuan, B.; Takaiwa, M.; Clemens, T.L.; Feng, J.Q.; Kumar, R.; Rowe, P.S.; Xie, Y.; Drezner, M.K. Aberrant Phex function in osteoblasts and osteocytes alone underlies murine X-linked hypophosphatemia (2008), J. Clin. Invest., 118, 722-734.
[Boskey 2009] Boskey, A.; Frank, A.; Fujimoto, Y.; Spevak, L.; Verdelis, K.; Ellis, B.; Troiano, N.; Philbrick, W.; Carpenter, T. The PHEX transgene corrects mineralization defects in 9-month-old hypophosphatemic mice (2009), Calcif. Tissue Int., 84, 126-137.
[Guo 1997] Guo, R.; Quarles, L.D. Cloning and sequencing of human PEX from a bone cDNA library: evidence for its developmental stage-specific regulation in osteoblasts (1997), J. Bone Miner. Res., 12, 1009-1017.
[David 2011] David, V.; Martin, A.; Hedge, A.M.; Drezner, M.K.; Rowe, P.S. ASARM peptides: PHEX-dependent and -independent regulation of serum phosphate (2011), Am. J. Physiol. Renal Physiol., 300, F783-F791.
[Martin 2011] Martin, A.; Liu, S.; David, V.; Li, H.; Karydis, A.; Feng, J.Q.; Quarles, L.D. Bone proteins PHEX and DMP1 regulate fibroblastic growth factor Fgf23 expression in osteocytes through a common pathway involving FGF receptor (FGFR) signaling (2011), FASEB J., 25, 2551-2562.
[Ichikawa 2012] Ichikawa, S.; Austin, A.; Gray, A.; Econs, M. A Phex mutation in a murine model of X-linked hypophosphatemia alters phosphate responsiveness of bone cells (2012), J. Bone Miner. Res., 27, 453-460.
[Owen 2012] Owen, C.; Chen, F.; Flenniken, A.M.; Osborne, L.R.; Ichikawa, S.; Adamson, S.L.; Rossant, J.; Aubin, J.E. A novel Phex mutation in a new mouse model of hypophosphatemic rickets (2012), J. Cell. Biochem., 113, 2432-2441.